# interleukin 36 receptor antagonist protein
KEGG ortholog K05483
Symbol: IL36RN, IL1F5

Pathways:
Cytokine-cytokine receptor interaction (map04060)

Diseases:
Psoriasis (H01656)

Functional classification:
KEGG Orthology (KO) > Brite Hierarchies > Protein families: signaling and cellular processes > Cytokines and neuropeptides
Cytokines and neuropeptides > Cytokines > Interleukins

Genes in model organisms:
Homo sapiens (human): IL36RN
Mus musculus (house mouse): Il36rn
Rattus norvegicus (rat): Il36rn

Cross-references:
GO: 0005152

References:
Smith DE et al. Four new members expand the interleukin-1 superfamily. J Biol Chem 275:1169-75 (2000) PMID:10625660
